Curated chemical-gene interactions, Comparative Toxicogenomics Database
Organism: Homo sapiens

The compound results in increased expression of mRNA:
- CDH2, CTNNB1, NEUROG1 (PMID 16580782)
- CCN4 (PMID 19238344)
- TGFB1 (PMID 12798441)

The compound results in increased expression of protein:
- CAV1 (PMID 19706615)
- CCN4 (PMID 19238344)
- TGFB1 (PMID 12798441)

The compound results in increased phosphorylation of protein:
- CREB1 (PMID 19238344)

The compound results in increased activity of protein:
- CTNNB1 (PMID 19238344)

The compound results in decreased expression of mRNA:
- GFAP (PMID 16580782)

The compound results in increased metabolism of protein:
- NCF1 (PMID 17568572)

Interactions in context:
- the compound inhibits the reaction [alpha-pyrrolidinononanophenone analog results in increased expression of BACH1 protein] (PMID 38040126)
- the compound results in decreased ubiquitination of and results in decreased degradation of CAV1 protein (PMID 19706615)
- the compound results in increased metabolism of and results in increased stability of CAV1 protein (PMID 19706615)
- CREB1 mutant form inhibits the reaction [the compound results in increased expression of CCN4 mRNA] (PMID 19238344)
- CTNNB1 mutant form inhibits the reaction [the compound results in increased expression of CCN4 mRNA] (PMID 19238344)
- Cycloheximide inhibits the reaction [the compound results in increased expression of CCN4 mRNA] (PMID 19238344)
- Dactinomycin inhibits the reaction [the compound results in increased expression of CCN4 mRNA] (PMID 19238344)
- CDH2 protein affects the reaction [the compound results in increased expression of CTNNB1 mRNA] (PMID 16580782)
- the compound promotes the reaction [9,10-phenanthrenequinone results in decreased expression of CLDN5 protein] (PMID 34391839)
- the compound affects the reaction [alpha-pyrrolidinononanophenone analog affects the expression of HMOX1 protein] (PMID 38040126)
- the compound inhibits the reaction [Fructose results in increased expression of ICAM1 protein] (PMID 18508964)
- SOD2 protein results in increased susceptibility to the compound (PMID 10511315)
- the compound inhibits the reaction [TNF protein results in increased secretion of VWF protein] (PMID 34678311)

Effects on cell and tissue processes:
- the compound results in decreased anoikis, in Lung, Cell Line, Tumor (PMID 19706615)
- the compound inhibits the reaction [sibutramine results in increased cell death], in Aorta, Endothelial Cells (PMID 27838152)
- the compound inhibits the reaction [9,10-phenanthrenequinone results in decreased cellular metabolic process], in Brain, Microvessels, Endothelial Cells (PMID 34391839)
- the compound inhibits the reaction [pimagedine inhibits the reaction [[Asbestos, Crocidolite results in increased cellular response to DNA damage stimulus] which results in increased abundance of 8-Hydroxy-2'-Deoxyguanosine]], in A549 Cells (PMID 8579364)
- the compound results in decreased positive regulation of cell population proliferation, in Cell Line, Tumor (PMID 10511315)
- SOD2 protein promotes the reaction [the compound results in decreased positive regulation of cell population proliferation], in Cell Line, Tumor (PMID 10511315)
- the compound inhibits the reaction [[alpha-pyrrolidinononanophenone analog affects reactive oxygen species metabolic process] which results in increased abundance of Hydrogen Peroxide], in Neurons, Cell Line, Tumor (PMID 38040126)

Compound: 2,2'-(hydroxynitrosohydrazono)bis-ethanamine (MeSH C094210)
